Deoxyamidinoproclavaminate (cpd04059) in ModelSEED biochemistry

formula C9H16N4O3, charge 0, mass 228.0; SMILES NC(=[NH2+])NCCC[C@@H](C(=O)[O-])N1CCC1=O; InChIKey UYADDEKIZFRINK-LURJTMIESA-N

Synonyms: (2S)-5-{[amino(iminio)methyl]amino}-2-(2-oxoazetidin-1-yl)pentanoate; Deoxyguanidinoproclavaminate; Deoxyguanidinoproclavaminic acid; deoxyguanidinoproclavaminate; deoxyguanidinoproclavaminic acid

KEGG C06656; MetaCyc DEOXYAMIDINOPROCLAVAMINATE; ChEBI 57303

Formed in:
- ATP + L-N2-(2-Carboxyethyl)arginine => PPi + AMP + H+ + Deoxyamidinoproclavaminate (rxn03764, EC 6.3.3.4)
Consumed in:
- O2 + 2-Oxoglutarate + Deoxyamidinoproclavaminate => CO2 + Succinate + Amidinoproclavaminate (rxn03763, EC 1.14.11.21)